Category: IGF
Organism: Homo sapiens
Source: CellChatDB, pathway

Members (12):
IGF1, IGF1R, IGF2, IGF2R, IGFBP1, IGFBP2, IGFBP3, IGFBP4, IGFBP5, IGFBP6, IGFL3, IGFLR1